Organism: Homo sapiens

Receptors in cell-cell communication lists:
- CEACAM6 (Cell adhesion molecule CEACAM6): listed by NicheNet v2

Ligand: UXS1
Protein name: UDP-glucuronic acid decarboxylase 1